Regulated entity: F2RL1
Type: protein
Organism: Homo sapiens
Identifier: P55085
Protein name: Proteinase-activated receptor 2

Curated causal relations that act on it:
1. F2 (Prothrombin) up-regulates F2RL1 by binding.
  Evidence (PMID 11356985; Homo sapiens, skin): Other major aspects of par-2 are highlighted, in particular the ability of several serine protease enzymes, in addition to trypsin, to function as activators of par-2.
2. TPSAB1 (Tryptase alpha/beta-1) up-regulates the activity of F2RL1 by binding.
  Evidence (PMID 21999702; Rattus norvegicus): Mast cells contribute to tissue repair in fibrous tissues by stimulating proliferation of fibroblasts through the release of tryptase which activates protease-activated receptor-2 (PAR-2). Taken together, our data show that tryptase can stimulate myoblast proliferation and this effect is part of a signaling cascade dependent on PAR-2 activation and on the downstream activation of COX-2.
3. PAR-1 (Protease-Activated Receptor) Selective Activating Peptide (small molecule) up-regulates the activity of F2RL1 by chemical activation.
  Evidence (PMID 31160049; Homo sapiens, HEK-293A cell; Ligand-GPCR dataset): Here we systematically quantified ligand-induced interactions between 148 GPCRs and all 11 unique G alpha subunit C-termini. For each receptor, we probed chimeric G alpha subunit activation via a transforming growth factor-alpha (TGF alpha) shedding response in HEK293 cells lacking endogenous Gq/11- and G12/13- signaling.   We defined positive coupling if any member of the subfamily scored LogRAi ≥ -1 and negative coupling if all of the members scored LogRAi < -1 (Figure 3A-B). ROC analysis gives AUC = 0.78 (Figure S4A) when considering high-confidence known coupling data and suggested a threshold of LogRAi ≥ -1.0 for defining true couplings.   The score associated to this interaction has a LogRAi ≥ -1.0.
4. PRSS1 (Serine protease 1) up-regulates the activity of F2RL1 by cleavage at Lys34 (QGTNRSSkGRSLIGK), Arg36 (TNRSSKGrSLIGKVD).
  Evidence (PMID 10978167; in vitro): PAR1E and PAR2E (10 microM) were incubated in the presence of the different proteases   The enzymes were used at the following concentrations: 0.5 unit/mL thrombin, 2.5 nM trypsin, 20 nM plasmin, 20 nM cathepsin G, 20 nM elastase, 20 nM proteinase 3, and 2 units/mL calpain I and II Protease-activated receptors (PARs) mediate cell activation after proteolytic cleavage of their extracellular amino terminus. Mass spectrometry studies of PAR2E predicted activation of PAR2 by trypsin through cleavage at the Arg36-Ser37 site, no effect of thrombin, and inactivation of the receptor by plasmin, calpain and leukocyte elastase, cathepsin G, and proteinase 3
  Evidence (PMID 10978167; in vitro): Mass spectrometry studies of PAR2E predicted activation of PAR2 by trypsin through cleavage at the Arg36-Ser37 site, no effect of thrombin, and inactivation of the receptor by plasmin, calpain and leukocyte elastase, cathepsin G, and proteinase 3.
5. PRSS2 (Trypsin-2) up-regulates the activity of F2RL1 by cleavage at Lys34 (QGTNRSSkGRSLIGK), Arg36 (TNRSSKGrSLIGKVD).
  Evidence (PMID 10978167; in vitro): PAR1E and PAR2E (10 microM) were incubated in the presence of the different proteases   The enzymes were used at the following concentrations: 0.5 unit/mL thrombin, 2.5 nM trypsin, 20 nM plasmin, 20 nM cathepsin G, 20 nM elastase, 20 nM proteinase 3, and 2 units/mL calpain I and II Protease-activated receptors (PARs) mediate cell activation after proteolytic cleavage of their extracellular amino terminus. Mass spectrometry studies of PAR2E predicted activation of PAR2 by trypsin through cleavage at the Arg36-Ser37 site, no effect of thrombin, and inactivation of the receptor by plasmin, calpain and leukocyte elastase, cathepsin G, and proteinase 3
  Evidence (PMID 10978167; in vitro): Mass spectrometry studies of PAR2E predicted activation of PAR2 by trypsin through cleavage at the Arg36-Ser37 site, no effect of thrombin, and inactivation of the receptor by plasmin, calpain and leukocyte elastase, cathepsin G, and proteinase 3.
6. PRSS3 (Trypsin-3) up-regulates the activity of F2RL1 by cleavage at Arg36 (TNRSSKGrSLIGKVD), Lys34 (QGTNRSSkGRSLIGK).
  Evidence (PMID 10978167; in vitro): Mass spectrometry studies of PAR2E predicted activation of PAR2 by trypsin through cleavage at the Arg36-Ser37 site, no effect of thrombin, and inactivation of the receptor by plasmin, calpain and leukocyte elastase, cathepsin G, and proteinase 3.
  Evidence (PMID 10978167; in vitro): PAR1E and PAR2E (10 microM) were incubated in the presence of the different proteases   The enzymes were used at the following concentrations: 0.5 unit/mL thrombin, 2.5 nM trypsin, 20 nM plasmin, 20 nM cathepsin G, 20 nM elastase, 20 nM proteinase 3, and 2 units/mL calpain I and II Protease-activated receptors (PARs) mediate cell activation after proteolytic cleavage of their extracellular amino terminus. Mass spectrometry studies of PAR2E predicted activation of PAR2 by trypsin through cleavage at the Arg36-Ser37 site, no effect of thrombin, and inactivation of the receptor by plasmin, calpain and leukocyte elastase, cathepsin G, and proteinase 3
7. F2RL1 (Proteinase-activated receptor 2) increases the expression of F2RL1 by transcriptional regulation (indirect).
  Evidence (PMID 21072196; Homo sapiens, HEK-293 cell): PAR2 expression is up-regulated following PAR2 activation. This is logical for PAR2, as endogenous activators for the receptor are serine proteases, which irreversibly activate PAR2 through N-terminal cleavage.
8. (~{s})-(4-Fluoranyl-2-Propyl-Phenyl)-(1~{h}-Imidazol-2-Yl)methanol (chemical) down-regulates the activity of F2RL1 by chemical inhibition.
  Evidence (PMID 28445455; in vitro): The antagonist AZ8838 binds in a fully occluded pocket near the extracellular surface.   Antagonist AZ3451 binds to a remote allosteric site outside the helical bundle. We propose that antagonist binding prevents structural rearrangements required for receptor activation and signalling.
9. 2-(6-Bromo-1,3-benzodioxol-5-yl)-N-(4-cyanophenyl)-1-[(1S)-1-cyclohexylethyl]benzimidazole-5-carboxamide (chemical) down-regulates the activity of F2RL1 by chemical inhibition.
  Evidence (PMID 28445455; in vitro): The antagonist AZ8838 binds in a fully occluded pocket near the extracellular surface.   Antagonist AZ3451 binds to a remote allosteric site outside the helical bundle. We propose that antagonist binding prevents structural rearrangements required for receptor activation and signalling.
10. N-[(2S)-1-[[(2S)-1-[[3-[4-(Aminomethyl)piperidine-1-carbonyl]phenyl]methylamino]-3-methyl-1-oxopentan-2-yl]amino]-3-cyclohexyl-1-oxopropan-2-yl]-1,2-oxazole-5-carboxamide (chemical) down-regulates the activity of F2RL1 by chemical inhibition.
  Evidence (PMID 20873792; Homo sapiens): Agonist GB110 (19, EC50 0.28 μM) selectively induced PAR2-, but not PAR1-, mediated intracellular Ca2+ release in HT29 human colorectal carcinoma cells.
11. CAPN1 (Calpain-1 catalytic subunit) down-regulates the activity of F2RL1 by cleavage at Phe59 (GVTVETVfSVDEFSA).
  Evidence (PMID 10978167; in vitro): PAR1E and PAR2E (10 microM) were incubated in the presence of the different proteases   The enzymes were used at the following concentrations: 0.5 unit/mL thrombin, 2.5 nM trypsin, 20 nM plasmin, 20 nM cathepsin G, 20 nM elastase, 20 nM proteinase 3, and 2 units/mL calpain I and II Protease-activated receptors (PARs) mediate cell activation after proteolytic cleavage of their extracellular amino terminus. Mass spectrometry studies of PAR2E predicted activation of PAR2 by trypsin through cleavage at the Arg36-Ser37 site, no effect of thrombin, and inactivation of the receptor by plasmin, calpain and leukocyte elastase, cathepsin G, and proteinase 3
12. CAPN2 (Calpain-2 catalytic subunit) down-regulates the activity of F2RL1 by cleavage at Gly71 (FSASVLTgKLTTVFL), Thr45 (LIGKVDGtSHVTGKG), Val58 (KGVTVETvFSVDEFS).
  Evidence (PMID 10978167; in vitro): PAR1E and PAR2E (10 microM) were incubated in the presence of the different proteases   The enzymes were used at the following concentrations: 0.5 unit/mL thrombin, 2.5 nM trypsin, 20 nM plasmin, 20 nM cathepsin G, 20 nM elastase, 20 nM proteinase 3, and 2 units/mL calpain I and II Protease-activated receptors (PARs) mediate cell activation after proteolytic cleavage of their extracellular amino terminus. Mass spectrometry studies of PAR2E predicted activation of PAR2 by trypsin through cleavage at the Arg36-Ser37 site, no effect of thrombin, and inactivation of the receptor by plasmin, calpain and leukocyte elastase, cathepsin G, and proteinase 3
13. CTSG (Cathepsin G) down-regulates the activity of F2RL1 by cleavage at Phe59 (GVTVETVfSVDEFSA), Phe64 (TVFSVDEfSASVLTG), Leu38 (RSSKGRSlIGKVDGT).
  Evidence (PMID 10978167; in vitro): PAR1E and PAR2E (10 microM) were incubated in the presence of the different proteases   The enzymes were used at the following concentrations: 0.5 unit/mL thrombin, 2.5 nM trypsin, 20 nM plasmin, 20 nM cathepsin G, 20 nM elastase, 20 nM proteinase 3, and 2 units/mL calpain I and II Protease-activated receptors (PARs) mediate cell activation after proteolytic cleavage of their extracellular amino terminus. Mass spectrometry studies of PAR2E predicted activation of PAR2 by trypsin through cleavage at the Arg36-Ser37 site, no effect of thrombin, and inactivation of the receptor by plasmin, calpain and leukocyte elastase, cathepsin G, and proteinase 3
14. ELANE (Neutrophil elastase) down-regulates the activity of F2RL1 by cleavage at Val48 (KVDGTSHvTGKGVTV), Val42 (GRSLIGKvDGTSHVT), Thr74 (SVLTGKLtTVFLPIV), Val76 (LTGKLTTvFLPIVYT), Val58 (KGVTVETvFSVDEFS), Val53 (SHVTGKGvTVETVFS).
  Evidence (PMID 10978167; in vitro): PAR1E and PAR2E (10 microM) were incubated in the presence of the different proteases   The enzymes were used at the following concentrations: 0.5 unit/mL thrombin, 2.5 nM trypsin, 20 nM plasmin, 20 nM cathepsin G, 20 nM elastase, 20 nM proteinase 3, and 2 units/mL calpain I and II Protease-activated receptors (PARs) mediate cell activation after proteolytic cleavage of their extracellular amino terminus. Mass spectrometry studies of PAR2E predicted activation of PAR2 by trypsin through cleavage at the Arg36-Ser37 site, no effect of thrombin, and inactivation of the receptor by plasmin, calpain and leukocyte elastase, cathepsin G, and proteinase 3
15. PRTN3 (Myeloblastin) down-regulates the activity of F2RL1 by cleavage at Val61 (TVETVFSvDEFSASV), Val48 (KVDGTSHvTGKGVTV), Val55 (VTGKGVTvETVFSVD), Lys72 (SASVLTGkLTTVFLP), Val76 (LTGKLTTvFLPIVYT), Thr74 (SVLTGKLtTVFLPIV), Thr75 (VLTGKLTtVFLPIVY), Thr57 (GKGVTVEtVFSVDEF), Asp62 (VETVFSVdEFSASVL).
  Evidence (PMID 10978167; in vitro): PAR1E and PAR2E (10 microM) were incubated in the presence of the different proteases   The enzymes were used at the following concentrations: 0.5 unit/mL thrombin, 2.5 nM trypsin, 20 nM plasmin, 20 nM cathepsin G, 20 nM elastase, 20 nM proteinase 3, and 2 units/mL calpain I and II Protease-activated receptors (PARs) mediate cell activation after proteolytic cleavage of their extracellular amino terminus. Mass spectrometry studies of PAR2E predicted activation of PAR2 by trypsin through cleavage at the Arg36-Ser37 site, no effect of thrombin, and inactivation of the receptor by plasmin, calpain and leukocyte elastase, cathepsin G, and proteinase 3